MIR1264 (Homo sapiens): relations recorded in Comparative Toxicogenomics Database

MIR1264 is affected by Radon [PMID 23294299]; rotenone [PMID 35134991].